An enzyme

This enzyme is Transferred to 1.1.1.110.
EC 1.1.1.222
Class: Oxidoreductases > Acting on the CH-OH group of donors > With NAD+ or NADP+ as acceptor

## Comment
Transferred entry: (R)-4-hydroxyphenyllactate dehydrogenase. Now included with EC 1.1.1.110, aromatic 2-oxoacid reductase

## History
EC 1.1.1.222 created 1989, deleted 2018
